MNXR173935: delta9-desaturase

Reaction: octadecanoyl-CoA (MNXM1104352) + 2 FERROCYTOCHROME-B5 (MNXM726613) + O2 (MNXM735438) = (9Z)-octadecenoyl-CoA (MNXM1364155) + 2 FERRICYTOCHROME-B5 (MNXM726595) + 2 H2O (WATER)
Not balanced or not checked.
Compounds:
- octadecanoyl-CoA (MNXM1104352; chebi:57394), C39H66N7O17P3S, charge -4, SMILES CCCCCCCCCCCCCCCCCC(=O)SCCNC(=O)CCNC(=O)[C@H](O)C(C)(C)COP(=O)([O-])OP(=O)([O-])OC[C@H]1O[C@@H](N2C=NC3=C2N=CN=C3N)[C@H](O)[C@@H]1OP(=O)([O-])[O-]
- FERROCYTOCHROME-B5 (MNXM726613; seedM:cpd27031), C34H30FeN4O4*, charge -2, SMILES [*][Fe-2]123N4C5=CC6=C(C=C)C(C)=C(C=C7C(C)=C(CCC(=O)[O-])C(=[N+]71)[CH+]C1=C(CCC(=O)[O-])C(C)=C(C=C4C(C=C)=C5C)N12)N63
- O2 (MNXM735438; chebi:15379), O2, charge 0, SMILES O=O
- (9Z)-octadecenoyl-CoA (MNXM1364155; chebi:57387), C39H64N7O17P3S, charge -4, SMILES CCCCCCCC/C=C\CCCCCCCC(=O)SCCNC(=O)CCNC(=O)[C@H](O)C(C)(C)COP(=O)([O-])OP(=O)([O-])OC[C@H]1O[C@@H](N2C=NC3=C2N=CN=C3N)[C@H](O)[C@@H]1OP(=O)([O-])[O-]
- FERRICYTOCHROME-B5 (MNXM726595; seedM:cpd27029), C34H30FeN4O4*, charge -1, SMILES [*][Fe-]123N4C5=CC6=C(C=C)C(C)=C(C=C7C(C)=C(CCC(=O)[O-])C(=[N+]71)[CH+]C1=C(CCC(=O)[O-])C(C)=C(C=C4C(C=C)=C5C)N12)N63
- H2O (WATER; mnx:WATER), H2O, charge 0, SMILES [H]O[H]
EC numbers: 1.14.19.1 (stearoyl-CoA 9-desaturase)

The same reaction in each source database:
- ModelSEED rxn17118 (delta9-desaturase; 1.14.19.1-RXN.c; Acyl-CoA desaturase; Fatty acid desaturase; Stearoyl-CoA 9-desaturase; Stearoyl-CoA desaturase; acyl-CoA desaturase; delta(9)-desaturase; fatty acid desaturase; stearoyl-CoA 9-desaturase; stearoyl-CoA, hydrogen-donor:oxygen oxidoreductase; stearoyl-CoA,ferrocytochrome-b5:oxygen oxidoreductase (9,10-dehydrogenating)): O2 + 2 H+ + strcoa + 2 FERROCYTOCHROME-B5 = 2 H2O + cis-octadec-9-enoyl-coa + 2 FERRICYTOCHROME-B5
- ModelSEED rxn17119 (delta9-desaturase; 1.14.19.1-RXN.r; Acyl-CoA desaturase; Fatty acid desaturase; Stearoyl-CoA 9-desaturase; Stearoyl-CoA desaturase; acyl-CoA desaturase; delta(9)-desaturase; fatty acid desaturase; stearoyl-CoA 9-desaturase; stearoyl-CoA, hydrogen-donor:oxygen oxidoreductase; stearoyl-CoA,ferrocytochrome-b5:oxygen oxidoreductase (9,10-dehydrogenating)): O2 + 2 H+ + strcoa + 2 FERROCYTOCHROME-B5 = 2 H2O + cis-octadec-9-enoyl-coa + 2 FERRICYTOCHROME-B5
- ModelSEED rxn27469 (Acyl-CoA desaturase; 1.14.19.1-RXN.d; Fatty acid desaturase; Stearoyl-CoA 9-desaturase; Stearoyl-CoA desaturase; acyl-CoA desaturase; delta(9)-desaturase; delta9-desaturase; fatty acid desaturase; stearoyl-CoA 9-desaturase; stearoyl-CoA, hydrogen-donor:oxygen oxidoreductase; stearoyl-CoA,ferrocytochrome-b5:oxygen oxidoreductase (9,10-dehydrogenating)): O2 + 2 H+ + strcoa + 2 FERROCYTOCHROME-B5 = 2 H2O + cis-octadec-9-enoyl-coa + 2 FERRICYTOCHROME-B5
